# retinoic acid receptor gamma
KEGG ortholog K08529
Symbol: RARG, NR1B3

## Functional classification
* KEGG Orthology (KO) > Brite Hierarchies > Protein families: genetic information processing > Transcription factors
* KEGG Orthology (KO) > Brite Hierarchies > Protein families: signaling and cellular processes > Nuclear receptors
* Transcription factors > Eukaryotic type > Zinc finger > Cys4 thyroid hormone receptor-like
* Nuclear receptors > 1. Thyroid hormone like > 1B. Retinoic acid receptor (RAR)

## Genes in model organisms
* Homo sapiens (human): RARG
* Mus musculus (house mouse): Rarg
* Rattus norvegicus (rat): Rarg
* Danio rerio (zebrafish): rargb, rarga

## Cross-references
* GO: 0003708

## References
* Krust A et al. A third human retinoic acid receptor, hRAR-gamma. Proc Natl Acad Sci U S A 86:5310-4 (1989) PMID:2546152
